Tenofovir
Rattus norvegicus, Comparative Toxicogenomics Database, MeSH D000068698

Tenofovir results in increased expression of mRNA:
- Ddx3y, Gjc2, Kdm5d, Oasl2, Usp18 (PMID 37852574)
- Nos2, Ptgs2, Rela, Tnf (PMID 27899301)
- Casp3 (PMID 33146023)

Tenofovir results in increased expression of protein:
- Nos2, Ptgs2, Tnf (PMID 27899301)
- Casp9, Parp1 (PMID 33146023)

Tenofovir results in decreased expression of mRNA:
- Fgb, Irf4, Klf15, Lpin1, Or8b53 (PMID 37852574)

Tenofovir results in decreased expression of protein:
- Hmox1 (PMID 33146023)
- Nfkbia (PMID 27899301)

Tenofovir affects the localization of protein:
- Rela (PMID 27899301)

Interactions in context:
- [efavirenz co-treated with Lamivudine co-treated with Tenofovir] results in increased activity of CASP3 protein (PMID 36309141)
- Melatonin inhibits the reaction [Tenofovir results in increased expression of and results in increased activity of CASP3 protein] (PMID 33146023)
- Tenofovir results in increased expression of and results in increased activity of CASP3 protein (PMID 33146023)
- Zinc inhibits the reaction [[efavirenz co-treated with Lamivudine co-treated with Tenofovir] results in increased activity of CASP3 protein] (PMID 36309141)
- Melatonin inhibits the reaction [Tenofovir results in increased expression of CASP9 protein] (PMID 33146023)
- [efavirenz co-treated with Lamivudine co-treated with Tenofovir] results in decreased activity of CAT protein (PMID 34118364)
- Melatonin inhibits the reaction [Tenofovir results in decreased expression of HMOX1 protein] (PMID 33146023)
- [efavirenz co-treated with Lamivudine co-treated with Tenofovir] results in increased expression of IL1B protein (PMID 36309141)
- Zinc inhibits the reaction [[efavirenz co-treated with Lamivudine co-treated with Tenofovir] results in increased expression of IL1B protein] (PMID 36309141)
- [efavirenz co-treated with Lamivudine co-treated with Tenofovir] promotes the reaction [[isoniazid, pyrazinamide, rifampin drug combination co-treated with Ethambutol] results in increased activity of MPO protein] (PMID 34118364)
- [efavirenz co-treated with Lamivudine co-treated with Tenofovir] results in increased activity of MPO protein (PMID 34118364)
- Melatonin inhibits the reaction [Tenofovir results in increased expression of NOS2 protein] (PMID 33146023)
- Melatonin inhibits the reaction [Tenofovir results in increased expression of PARP1 protein] (PMID 33146023)
- Melatonin inhibits the reaction [Tenofovir affects the localization of RELA protein] (PMID 27899301)
- Melatonin inhibits the reaction [Tenofovir results in increased expression of and results in increased activity of RELA protein] (PMID 27899301)
- Melatonin inhibits the reaction [Tenofovir results in increased expression of RELA mRNA] (PMID 27899301)
- Tenofovir results in increased expression of and results in increased activity of RELA protein (PMID 27899301)
- [efavirenz co-treated with Lamivudine co-treated with Tenofovir] results in increased expression of TNF protein (PMID 36309141)
- Zinc inhibits the reaction [[efavirenz co-treated with Lamivudine co-treated with Tenofovir] results in increased expression of TNF protein] (PMID 36309141)

Effects on cell and tissue processes:
- [efavirenz co-treated with Lamivudine co-treated with Tenofovir] results in increased adenosine deaminase activity, in Plasma (PMID 36309141)
- [efavirenz co-treated with Lamivudine co-treated with Tenofovir] results in increased adenosine deaminase activity, in Liver (PMID 36309141)
- Zinc inhibits the reaction [[efavirenz co-treated with Lamivudine co-treated with Tenofovir] results in increased adenosine deaminase activity], in Plasma (PMID 36309141)
- Zinc inhibits the reaction [[efavirenz co-treated with Lamivudine co-treated with Tenofovir] results in increased adenosine deaminase activity], in Liver (PMID 36309141)
- Melatonin inhibits the reaction [Tenofovir results in increased apoptotic process], in Kidney Tubules (PMID 33146023)
- Melatonin inhibits the reaction [Tenofovir results in increased apoptotic process], in Kidney Glomerulus (PMID 33146023)
- Tenofovir results in increased apoptotic process, in Kidney Tubules (PMID 33146023)
- Tenofovir results in increased apoptotic process, in Kidney Glomerulus (PMID 33146023)
- [[efavirenz co-treated with Lamivudine co-treated with Tenofovir] affects cholesterol homeostasis] which results in increased abundance of Cholesterol, in Plasma (PMID 36309141)
- [[efavirenz co-treated with Lamivudine co-treated with Tenofovir] affects cholesterol homeostasis] which results in increased abundance of Cholesterol, in Liver (PMID 36309141)
- Zinc inhibits the reaction [[[efavirenz co-treated with Lamivudine co-treated with Tenofovir] affects cholesterol homeostasis] which results in increased abundance of Cholesterol], in Plasma (PMID 36309141)
- Zinc inhibits the reaction [[[efavirenz co-treated with Lamivudine co-treated with Tenofovir] affects cholesterol homeostasis] which results in increased abundance of Cholesterol], in Liver (PMID 36309141)
- Tenofovir results in increased collagen fibril organization, in Muscle, Skeletal (PMID 37852574)
- Melatonin inhibits the reaction [Tenofovir results in increased detection of oxidative stress] (PMID 33146023)
- Tenofovir results in increased detection of oxidative stress (PMID 33146023)
- [[efavirenz co-treated with Lamivudine co-treated with Tenofovir] affects glucose homeostasis] which results in increased abundance of Glucose, in Blood (PMID 36309141)
- Zinc inhibits the reaction [[[efavirenz co-treated with Lamivudine co-treated with Tenofovir] affects glucose homeostasis] which results in increased abundance of Glucose], in Blood (PMID 36309141)
- [efavirenz co-treated with Lamivudine co-treated with Tenofovir] results in increased glutathione metabolic process, in Testis (PMID 34118364)
- [[efavirenz co-treated with Lamivudine co-treated with Tenofovir] results in increased glutathione metabolic process] which results in decreased abundance of Glutathione, in Testis (PMID 34118364)
- [efavirenz co-treated with Lamivudine co-treated with Tenofovir] promotes the reaction [[[isoniazid, pyrazinamide, rifampin drug combination co-treated with Ethambutol] results in increased negative regulation of transferase activity] which results in decreased glutathione transferase activity], in Testis (PMID 34118364)
- [[efavirenz co-treated with Lamivudine co-treated with Tenofovir] results in increased negative regulation of transferase activity] which results in decreased glutathione transferase activity, in Testis (PMID 34118364)
- [efavirenz co-treated with Lamivudine co-treated with Tenofovir] promotes the reaction [[[isoniazid, pyrazinamide, rifampin drug combination co-treated with Ethambutol] results in increased positive regulation of oxidoreductase activity] which results in increased lactate dehydrogenase activity], in Testis (PMID 34118364)
- [[efavirenz co-treated with Lamivudine co-treated with Tenofovir] results in increased positive regulation of oxidoreductase activity] which results in increased lactate dehydrogenase activity, in Testis (PMID 34118364)
- [efavirenz co-treated with Lamivudine co-treated with Tenofovir] promotes the reaction [[isoniazid, pyrazinamide, rifampin drug combination co-treated with Ethambutol] results in increased lactate metabolic process], in Testis (PMID 34118364)
- [efavirenz co-treated with Lamivudine co-treated with Tenofovir] promotes the reaction [[[isoniazid, pyrazinamide, rifampin drug combination co-treated with Ethambutol] results in increased lactate metabolic process] which results in increased abundance of Lactic Acid], in Testis (PMID 34118364)
- [efavirenz co-treated with Lamivudine co-treated with Tenofovir] results in increased lactate metabolic process, in Testis (PMID 34118364)
- [[efavirenz co-treated with Lamivudine co-treated with Tenofovir] results in increased lactate metabolic process] which results in increased abundance of Lactic Acid, in Testis (PMID 34118364)
- [[efavirenz co-treated with Lamivudine co-treated with Tenofovir] results in increased negative regulation of oxidoreductase activity] which results in decreased L-iditol 2-dehydrogenase activity, in Testis (PMID 34118364)
- [efavirenz co-treated with Lamivudine co-treated with Tenofovir] promotes the reaction [[isoniazid, pyrazinamide, rifampin drug combination co-treated with Ethambutol] results in increased lipid oxidation], in Testis (PMID 34118364)
- [efavirenz co-treated with Lamivudine co-treated with Tenofovir] promotes the reaction [[[isoniazid, pyrazinamide, rifampin drug combination co-treated with Ethambutol] results in increased lipid oxidation] which results in increased abundance of Malondialdehyde], in Testis (PMID 34118364)
- [efavirenz co-treated with Lamivudine co-treated with Tenofovir] results in increased lipid oxidation, in Testis (PMID 34118364)
- [[efavirenz co-treated with Lamivudine co-treated with Tenofovir] results in increased lipid oxidation] which results in increased abundance of Malondialdehyde, in Testis (PMID 34118364)
- [efavirenz co-treated with Lamivudine co-treated with Tenofovir] results in decreased maintenance of cell number, in Leydig Cells (PMID 34118364)
- Tenofovir results in decreased mitochondrial electron transport, cytochrome c to oxygen, in Kidney (PMID 24615786)
- Tenofovir results in decreased mitochondrial electron transport, NADH to ubiquinone, in Kidney (PMID 24615786)
- Tenofovir results in decreased mitochondrial electron transport, succinate to ubiquinone, in Kidney (PMID 24615786)
- Tenofovir results in decreased mitochondrion organization, in Kidney Tubules, Proximal, Mitochondria (PMID 33146023)
- Tenofovir affects muscle cell development, in Muscle, Skeletal (PMID 37852574)
- [efavirenz co-treated with Lamivudine co-treated with Tenofovir] promotes the reaction [[isoniazid, pyrazinamide, rifampin drug combination co-treated with Ethambutol] results in increased negative regulation of alkaline phosphatase activity], in Testis (PMID 34118364)
- [efavirenz co-treated with Lamivudine co-treated with Tenofovir] results in increased negative regulation of alkaline phosphatase activity, in Testis (PMID 34118364)
- [efavirenz co-treated with Lamivudine co-treated with Tenofovir] promotes the reaction [[isoniazid, pyrazinamide, rifampin drug combination co-treated with Ethambutol] results in increased negative regulation of animal organ morphogenesis], in Seminiferous Tubules (PMID 34118364)
- [efavirenz co-treated with Lamivudine co-treated with Tenofovir] results in increased negative regulation of animal organ morphogenesis, in Seminiferous Tubules (PMID 34118364)
- [efavirenz co-treated with Lamivudine co-treated with Tenofovir] promotes the reaction [[isoniazid, pyrazinamide, rifampin drug combination co-treated with Ethambutol] results in increased negative regulation of flagellated sperm motility], in Spermatozoa (PMID 34118364)
- [efavirenz co-treated with Lamivudine co-treated with Tenofovir] results in increased negative regulation of flagellated sperm motility, in Spermatozoa (PMID 34118364)
- [efavirenz co-treated with Lamivudine co-treated with Tenofovir] results in increased negative regulation of glutathione peroxidase activity, in Testis (PMID 34118364)
- [efavirenz co-treated with Lamivudine co-treated with Tenofovir] results in increased negative regulation of glycogen (starch) synthase activity, in Liver (PMID 36309141)
- Zinc inhibits the reaction [[efavirenz co-treated with Lamivudine co-treated with Tenofovir] results in increased negative regulation of glycogen (starch) synthase activity], in Liver (PMID 36309141)
- [[efavirenz co-treated with Lamivudine co-treated with Tenofovir] co-treated with [isoniazid, pyrazinamide, rifampin drug combination co-treated with Ethambutol]] results in increased negative regulation of organ growth, in Epididymis (PMID 34118364)
- [[isoniazid, pyrazinamide, rifampin drug combination co-treated with Ethambutol] results in increased susceptibility to [efavirenz co-treated with Lamivudine co-treated with Tenofovir]] which results in increased negative regulation of organ growth, in Testis (PMID 34118364)
- [efavirenz co-treated with Lamivudine co-treated with Tenofovir] results in increased negative regulation of oxidoreductase activity, in Testis (PMID 34118364)
- [efavirenz co-treated with Lamivudine co-treated with Tenofovir] results in increased negative regulation of superoxide dismutase activity, in Testis (PMID 34118364)
- [efavirenz co-treated with Lamivudine co-treated with Tenofovir] promotes the reaction [[isoniazid, pyrazinamide, rifampin drug combination co-treated with Ethambutol] results in increased negative regulation of transferase activity], in Testis (PMID 34118364)
- [efavirenz co-treated with Lamivudine co-treated with Tenofovir] results in increased negative regulation of transferase activity, in Testis (PMID 34118364)
- [efavirenz co-treated with Lamivudine co-treated with Tenofovir] promotes the reaction [[isoniazid, pyrazinamide, rifampin drug combination co-treated with Ethambutol] results in increased positive regulation of cell death], in Spermatozoa (PMID 34118364)
- [efavirenz co-treated with Lamivudine co-treated with Tenofovir] promotes the reaction [[isoniazid, pyrazinamide, rifampin drug combination co-treated with Ethambutol] results in increased positive regulation of nitric oxide biosynthetic process], in Testis (PMID 34118364)
- [efavirenz co-treated with Lamivudine co-treated with Tenofovir] results in increased positive regulation of nitric oxide biosynthetic process, in Testis (PMID 34118364)
- [efavirenz co-treated with Lamivudine co-treated with Tenofovir] promotes the reaction [[isoniazid, pyrazinamide, rifampin drug combination co-treated with Ethambutol] results in increased positive regulation of oxidoreductase activity], in Testis (PMID 34118364)
- [efavirenz co-treated with Lamivudine co-treated with Tenofovir] results in increased positive regulation of oxidoreductase activity, in Testis (PMID 34118364)
- [efavirenz co-treated with Lamivudine co-treated with Tenofovir] results in increased positive regulation of response to drug, in Testis (PMID 34118364)
- [[efavirenz co-treated with Lamivudine co-treated with Tenofovir] results in increased positive regulation of response to drug] results in increased susceptibility to [isoniazid, pyrazinamide, rifampin drug combination co-treated with Ethambutol], in Testis (PMID 34118364)
- [[isoniazid, pyrazinamide, rifampin drug combination co-treated with Ethambutol] results in increased positive regulation of response to drug] results in increased susceptibility to [efavirenz co-treated with Lamivudine co-treated with Tenofovir], in Testis (PMID 34118364)
- [efavirenz co-treated with Lamivudine co-treated with Tenofovir] promotes the reaction [[isoniazid, pyrazinamide, rifampin drug combination co-treated with Ethambutol] results in increased positive regulation of transferase activity], in Testis (PMID 34118364)
- [efavirenz co-treated with Lamivudine co-treated with Tenofovir] promotes the reaction [[[isoniazid, pyrazinamide, rifampin drug combination co-treated with Ethambutol] results in increased positive regulation of transferase activity] which results in increased hydrolysis of gamma-glutamyl-3-carboxy-4-nitroanilide], in Testis (PMID 34118364)
- [efavirenz co-treated with Lamivudine co-treated with Tenofovir] results in increased positive regulation of transferase activity, in Testis (PMID 34118364)
- [[efavirenz co-treated with Lamivudine co-treated with Tenofovir] results in increased positive regulation of transferase activity] which results in increased hydrolysis of gamma-glutamyl-3-carboxy-4-nitroanilide, in Testis (PMID 34118364)
- Tenofovir results in increased reactive nitrogen species metabolic process, in Kidney Glomerulus (PMID 27899301)
- Tenofovir results in increased reactive nitrogen species metabolic process, in Kidney Medulla, Kidney Tubules, Collecting (PMID 27899301)
- Tenofovir results in increased reactive nitrogen species metabolic process, in Kidney Cortex, Kidney Tubules, Proximal (PMID 27899301)
- Tenofovir results in increased reactive nitrogen species metabolic process, in Kidney Cortex, Kidney Tubules, Distal (PMID 27899301)
- [efavirenz co-treated with Lamivudine co-treated with Tenofovir] promotes the reaction [[isoniazid, pyrazinamide, rifampin drug combination co-treated with Ethambutol] results in decreased regulation of body fluid levels], in Semen (PMID 34118364)
- [efavirenz co-treated with Lamivudine co-treated with Tenofovir] results in decreased regulation of body fluid levels, in Semen (PMID 34118364)
- Melatonin inhibits the reaction [[Tenofovir affects renal phosphate excretion] which results in decreased abundance of Phosphates], in Serum (PMID 33146023)
- Melatonin inhibits the reaction [[Tenofovir affects renal phosphate excretion] which results in increased abundance of Phosphates], in Urine (PMID 33146023)
- Tenofovir affects renal phosphate excretion, in Urine (PMID 33146023)
- Tenofovir affects renal phosphate excretion, in Serum (PMID 33146023)
- [Tenofovir affects renal phosphate excretion] which results in decreased abundance of Phosphates, in Serum (PMID 33146023)
- [Tenofovir affects renal phosphate excretion] which results in increased abundance of Phosphates, in Urine (PMID 33146023)
- Melatonin inhibits the reaction [[Tenofovir affects renal potassium excretion] which results in decreased abundance of Potassium], in Serum (PMID 33146023)
- Melatonin inhibits the reaction [[Tenofovir affects renal potassium excretion] which results in increased abundance of Potassium], in Urine (PMID 33146023)
- Tenofovir affects renal potassium excretion, in Urine (PMID 33146023)
- Tenofovir affects renal potassium excretion, in Serum (PMID 33146023)
- [Tenofovir affects renal potassium excretion] which results in decreased abundance of Potassium, in Serum (PMID 33146023)
- [Tenofovir affects renal potassium excretion] which results in increased abundance of Potassium, in Urine (PMID 33146023)
- Melatonin inhibits the reaction [[Tenofovir affects renal tubular secretion] which results in decreased abundance of Phosphates], in Serum (PMID 33146023)
- Melatonin inhibits the reaction [[Tenofovir affects renal tubular secretion] which results in decreased abundance of Potassium], in Serum (PMID 33146023)
- Melatonin inhibits the reaction [[Tenofovir affects renal tubular secretion] which results in increased abundance of Bicarbonates], in Urine (PMID 33146023)
- Melatonin inhibits the reaction [[Tenofovir affects renal tubular secretion] which results in increased abundance of Phosphates], in Urine (PMID 33146023)
- Melatonin inhibits the reaction [[Tenofovir affects renal tubular secretion] which results in increased abundance of Potassium], in Urine (PMID 33146023)
- Melatonin inhibits the reaction [[Tenofovir affects renal tubular secretion] which results in increased abundance of Uric Acid], in Urine (PMID 33146023)
- Tenofovir affects renal tubular secretion, in Urine (PMID 33146023)
- Tenofovir affects renal tubular secretion, in Serum (PMID 33146023)
- [Tenofovir affects renal tubular secretion] which results in decreased abundance of Phosphates, in Serum (PMID 33146023)
- [Tenofovir affects renal tubular secretion] which results in decreased abundance of Potassium, in Serum (PMID 33146023)
- [Tenofovir affects renal tubular secretion] which results in increased abundance of Bicarbonates, in Urine (PMID 33146023)
- [Tenofovir affects renal tubular secretion] which results in increased abundance of Phosphates, in Urine (PMID 33146023)
- [Tenofovir affects renal tubular secretion] which results in increased abundance of Potassium, in Urine (PMID 33146023)
- [Tenofovir affects renal tubular secretion] which results in increased abundance of Uric Acid, in Urine (PMID 33146023)
- Melatonin inhibits the reaction [[Tenofovir affects renal urate salt excretion] which results in increased abundance of Uric Acid], in Urine (PMID 33146023)
- Tenofovir affects renal urate salt excretion, in Urine (PMID 33146023)
- [Tenofovir affects renal urate salt excretion] which results in increased abundance of Uric Acid, in Urine (PMID 33146023)
- Melatonin inhibits the reaction [Tenofovir affects response to nitrosative stress] (PMID 33146023)
- Melatonin inhibits the reaction [[Tenofovir affects response to nitrosative stress] which results in increased abundance of 3-nitrotyrosine], in Kidney Cortex (PMID 33146023)
- Melatonin inhibits the reaction [[Tenofovir affects response to nitrosative stress] which results in increased abundance of 3-nitrotyrosine], in Kidney Medulla (PMID 33146023)
- Melatonin inhibits the reaction [[Tenofovir affects response to nitrosative stress] which results in increased abundance of Cysteine analog], in Kidney Medulla (PMID 33146023)
- Melatonin inhibits the reaction [[Tenofovir affects response to nitrosative stress] which results in increased abundance of Cysteine analog], in Kidney Cortex (PMID 33146023)
- Tenofovir affects response to nitrosative stress, in Kidney Cortex (PMID 33146023)
- Tenofovir affects response to nitrosative stress, in Kidney Medulla (PMID 33146023)
- [Tenofovir affects response to nitrosative stress] which results in increased abundance of 3-nitrotyrosine, in Kidney Cortex (PMID 33146023)
- [Tenofovir affects response to nitrosative stress] which results in increased abundance of 3-nitrotyrosine, in Kidney Medulla (PMID 33146023)
- [Tenofovir affects response to nitrosative stress] which results in increased abundance of Cysteine analog, in Kidney Medulla (PMID 33146023)
- [Tenofovir affects response to nitrosative stress] which results in increased abundance of Cysteine analog, in Kidney Cortex (PMID 33146023)
- [efavirenz co-treated with Lamivudine co-treated with Tenofovir] affects response to oxidative stress, in Plasma (PMID 36309141)
- [efavirenz co-treated with Lamivudine co-treated with Tenofovir] affects response to oxidative stress, in Liver (PMID 36309141)
- Zinc inhibits the reaction [[efavirenz co-treated with Lamivudine co-treated with Tenofovir] affects response to oxidative stress], in Plasma (PMID 36309141)
- Zinc inhibits the reaction [[efavirenz co-treated with Lamivudine co-treated with Tenofovir] affects response to oxidative stress], in Liver (PMID 36309141)
- [efavirenz co-treated with Lamivudine co-treated with Tenofovir] results in decreased spermatogenesis, in Epididymis (PMID 34118364)
- [[efavirenz co-treated with Lamivudine co-treated with Tenofovir] affects triglyceride homeostasis] which results in increased abundance of Triglycerides, in Plasma (PMID 36309141)
- [[efavirenz co-treated with Lamivudine co-treated with Tenofovir] affects triglyceride homeostasis] which results in increased abundance of Triglycerides, in Liver (PMID 36309141)
- Zinc inhibits the reaction [[[efavirenz co-treated with Lamivudine co-treated with Tenofovir] affects triglyceride homeostasis] which results in increased abundance of Triglycerides], in Plasma (PMID 36309141)
- Zinc inhibits the reaction [[[efavirenz co-treated with Lamivudine co-treated with Tenofovir] affects triglyceride homeostasis] which results in increased abundance of Triglycerides], in Liver (PMID 36309141)
- [efavirenz co-treated with Lamivudine co-treated with Tenofovir] promotes the reaction [[isoniazid, pyrazinamide, rifampin drug combination co-treated with Ethambutol] results in increased urate biosynthetic process], in Testis (PMID 34118364)
- [efavirenz co-treated with Lamivudine co-treated with Tenofovir] results in increased urate biosynthetic process, in Testis (PMID 34118364)
- [efavirenz co-treated with Lamivudine co-treated with Tenofovir] results in increased urate biosynthetic process, in Plasma (PMID 36309141)
- [efavirenz co-treated with Lamivudine co-treated with Tenofovir] results in increased urate biosynthetic process, in Liver (PMID 36309141)
- [efavirenz co-treated with Lamivudine co-treated with Tenofovir] results in increased xanthine oxidase activity, in Plasma (PMID 36309141)
- [efavirenz co-treated with Lamivudine co-treated with Tenofovir] results in increased xanthine oxidase activity, in Liver (PMID 36309141)
- Zinc inhibits the reaction [[efavirenz co-treated with Lamivudine co-treated with Tenofovir] results in increased xanthine oxidase activity], in Plasma (PMID 36309141)
- Zinc inhibits the reaction [[efavirenz co-treated with Lamivudine co-treated with Tenofovir] results in increased xanthine oxidase activity], in Liver (PMID 36309141)
